Regulon: Bamb_5788 regulon
Species: Burkholderia cepacia AMMD
Database: RegPrecise 3
Regulator family: GntR/MocR
Regulator locus tag: Bamb_5788
Regulog: Bamb_5788 - Burkholderia
Regulator type: Transcription factor
Size: 1 genes in 1 operons
Method: comparative genomics reconstruction; positions are relative to the first gene's start codon

Regulated operons:
Operon PF01370
  Site: GTATGGACCAGT-(12)-TCTTGGCACTTA-(3)-GATAGGACATGA at -163 (score 12.6)
  PF01370 (Bamb_5787): NAD-dependent epimerase/dehydratase
